A KEGG module

Reaction steps:
(1) Dimethylallyl diphosphate + Isopentenyl diphosphate => Geranyl diphosphate. Dimethylallyl diphosphate + Isopentenyl diphosphate <=> Diphosphate + Geranyl diphosphate (R01658, EC 2.5.1.1); catalysed by geranylgeranyl diphosphate synthase, type I (idsA, K13787).
(2) Geranyl diphosphate + Isopentenyl diphosphate => trans,trans-Farnesyl diphosphate. Geranyl diphosphate + Isopentenyl diphosphate <=> Diphosphate + trans,trans-Farnesyl diphosphate (R02003, EC 2.5.1.10); catalysed by geranylgeranyl diphosphate synthase, type I (idsA, K13787).
(3) trans,trans-Farnesyl diphosphate + Isopentenyl diphosphate => Geranylgeranyl diphosphate. trans,trans-Farnesyl diphosphate + Isopentenyl diphosphate <=> Diphosphate + Geranylgeranyl diphosphate (R02061, EC 2.5.1.29); catalysed by geranylgeranyl diphosphate synthase, type I (idsA, K13787).

Required orthologs, block by block:
(1) isopentenyl-diphosphate Delta-isomerase (idi, IDI, K01823)
(2) geranylgeranyl diphosphate synthase, type I (idsA, K13787)

Logical definition:
K01823 K13787

This module is C10-C20 isoprenoid biosynthesis, archaea.
KEGG module M00365
Class: Pathway modules > Biosynthesis of terpenoids and polyketides > Terpenoid backbone biosynthesis

Pathways:
- Terpenoid backbone biosynthesis (map00900)
- Metabolic pathways (map01100)
- Biosynthesis of secondary metabolites (map01110)
